SARS-CoV-1 Genome Replication and Transcription

Organism: Homo sapiens
Source: Reactome R-HSA-9679514

Using the genomic RNA as a template, the coronavirus replicase synthesizes full-length negative-sense antigenome, which in turn serves as a template for the synthesis of new genomic RNA (Masters 2006). The polymerase can also switch template during discontinuous transcription of the genome at specific sites called transcription-regulated sequences, thereby producing a 5'-nested set of negative-sense sgRNAs, which are used as templates for the synthesis of a 3'-nested set of positive-sense sgRNAs (Masters 2006). Although genome replication/transcription is mainly mediated by the viral replicase and confines in the replication-transcription complex (RTC), the involvement of various additional viral and host factors has been implicated. For instance, coronavirus N protein is known to serve as an RNA chaperone and facilitate template switching (Zúñiga et al. 2007, Zúñiga et al. 2010). Importantly, the N protein of SARS-CoV-1 and mouse hepatitis virus (MHV-JHM) is also phosphorylated by the host glycogen synthase kinase 3 (GSK3), and inhibition of GSK3 was shown to inhibit viral replication in Vero E6 cells infected with SARS-CoV-1 (Wu et al. 2009). Additionally, GSK3-mediated phosphorylation of the MHV-JHM N protein recruited an RNA-binding protein DEAD-box helicase 1 (DDX1), which facilitates template read-through, favoring the synthesis of genomic RNA and longer sgRNAs (Wu et al. 2014). Another RNA-binding protein called heterogeneous nuclear ribonucleoprotein A1 (hnRNPA1) can also bind tightly to SARS-CoV N protein and potentially regulate viral RNA synthesis (Luo et al. 2005). Host RNA-binding proteins could also bind directly to untranslated regions (UTRs) of the coronavirus genome to modulate replication/transcription, such as zinc finger CCHC-type and RNA-binding motif 1 (ZCRB1) binding to the 5-UTR of IBV (Tan et al. 2012), mitochondrial aconitase binding to the 3' UTR of MHV (Nanda and Leibowitz 2001), and poly(A)-binding protein (PABP) to the poly(A) tail of bovine coronavirus (Spagnolo and Hogue 2000). For review, please refer to Snijder et al. 2016 and Fung and Liu 2019.
PMID: 11774532, 19955314, 19106108, 10799579, 16877062, 27712628, 25299332, 31226023, 15862300, 16979208, 22362731

Part of: SARS-CoV-1 Infection
Contains the pathways:
- Transcription of SARS-CoV-1 sgRNAs
- Replication of the SARS-CoV-1 genome

Members (sub-pathways included) (4): DDX5, RB1, VHL, ZCRB1
Severe acute respiratory syndrome-related coronavirus genes: 1a, N, NC_004718.3, rep